Reaction: hexadecanoyl-CoA + H(+) + NADPH = hexadecanal + NADP(+) + CoA
Mass and charge balanced.
Compounds:
- hexadecanoyl-CoA (MNXM1106160; chebi:57379), C37H62N7O17P3S, charge -4, SMILES CCCCCCCCCCCCCCCC(=O)SCCNC(=O)CCNC(=O)[C@H](O)C(C)(C)COP(=O)([O-])OP(=O)([O-])OC[C@H]1O[C@@H](N2C=NC3=C2N=CN=C3N)[C@H](O)[C@@H]1OP(=O)([O-])[O-]
- H(+) (MNXM1; mnx:PROTON), H, charge 1, SMILES [H+]
- NADPH (MNXM738702; chebi:57783), C21H26N7O17P3, charge -4, SMILES NC(=O)C1=CN([C@@H]2O[C@H](COP(=O)([O-])OP(=O)([O-])OC[C@H]3O[C@@H](N4C=NC5=C4N=CN=C5N)[C@H](OP(=O)([O-])[O-])[C@@H]3O)[C@@H](O)[C@H]2O)C=CC1
- hexadecanal (MNXM528; chebi:17600), C16H32O, charge 0, SMILES CCCCCCCCCCCCCCCC=O
- NADP(+) (MNXM5; chebi:58349), C21H25N7O17P3, charge -3, SMILES NC(=O)C1=CC=C[N+]([C@@H]2O[C@H](COP(=O)([O-])OP(=O)([O-])OC[C@H]3O[C@@H](N4C=NC5=C4N=CN=C5N)[C@H](OP(=O)([O-])[O-])[C@@H]3O)[C@@H](O)[C@H]2O)=C1
- CoA (MNXM727276; chebi:57287), C21H32N7O16P3S, charge -4, SMILES CC(C)(COP(=O)([O-])OP(=O)([O-])OC[C@H]1O[C@@H](N2C=NC3=C2N=CN=C3N)[C@H](O)[C@@H]1OP(=O)([O-])[O-])[C@@H](O)C(=O)NCCC(=O)NCCS

The same reaction in each source database:
- MetaCyc: hexadecanal + coenzyme A + NADP+ <= palmitoyl-CoA + NADPH + H+
- Rhea: hexadecanal + NADP(+) + CoA = hexadecanoyl-CoA + NADPH + H(+)
- ModelSEED: NADPH + H+ + Palmitoyl-CoA = NADP + CoA + Hexadecanal

Names: fatty acyl-coa reductase (c16:0); C16:0-COA-REDUCTASE-RXN; hexadecanal dehydrogenase (acylating); fatty acyl-CoA reductase
EC numbers: 1.2.1.42 (hexadecanal dehydrogenase (acylating)); 1.2.1.n2 (fatty acyl-CoA reductase)
Source identifiers: MetaCyc RXN-14169, Rhea 27270, ModelSEED rxn12352
MetaNetX MNXR118550
